Target: HAO1
Organism: Homo sapiens
Identifier: Q9UJM8
Protein name: 2-Hydroxyacid oxidase 1

Regulation collected from pathway and interaction resources:
AR (Androgen receptor) regulates transcription of HAO1 [HTRIdb; PMID 20610535]

Intercellular roles and location: intracellular